Candidate Homo sapiens genes, from OCR of the figure and alias matching: XBP1, ATF4, ATF6
Candidate Mus musculus genes, from OCR of the figure and alias matching: Xbp1, Atf4, Atf6

Caption: A schematic summarizing ER stress response pathways in cells compensating for deficiency of the ER stress response kinase, PERK. In 293/PERK-K618A cells, presence of the dominant-negative PERK mutant interferes with phosphorylation of eIF2α (middle pathway), causing dysregulation of protein synthesis () and inhibiting induced ATF4 protein expression () and its downstream induction of CHOP (). In such cells Ire1 (upper pathway) appears hyperactive in the splice activation of XBP1 mRNA and protein (). Likewise, ATF6 (lower pathway) remains robustly active in these cells ().
Paper: Endoplasmic Reticulum (ER) Chaperone Regulation and Survival of Cells  Compensating for Deficiency in the ER Stress Response Kinase,  PERK. Yukihiro Yamaguchi, et al. J Biol Chem. 2008 Jun 20;283(25):17020-17029. PMC2427336, F9
Pathway figure: A schematic summarizing ER stress response pathways in cells  compensating for deficiency of the ER stress response kinase, PERK
